Automatic matches of the figure's words to Homo sapiens gene names (unchecked): STAT4, IL23R, TYK2, JAK2, SGK1, RANBP1, FOXO1, STAT3, SATB1, FOXP3

Caption: Signaling by IL-23R. Some of the main producers of IL-23 are endothelial cells, macrophages, dendritic cells and neutrophils. Pathways are started when the two subunits of IL-23, p19 and p40, bind to IL-23R and IL-12Rβ1. This activates Tyk2 and Jak2. Tyk2 and Jak2 mainly promote STAT, NF-κB, SGK1, RORγt, Satb1 and Blimp1 and related down-stream effectors. Created in BioRender. www.biorender.com/ (accessed on 20 December 2024)
Paper: The IL-23R and Its Genetic Variants: A Hitherto Unforeseen Bridge Between the Immune System and Cancer Development. Salvatore Audia, et al. Cancers (Basel). 2025 Jan;17(1). PMC11718844, F2
Pathway figure: Signaling by IL-23R
